Disease: Neural tube defects
KEGG disease H02563
Category: Congenital malformation

Neural tube defects (NTDs) represent a common group of severe congenital malformations that result from failure of neural tube closure during early development. Their etiology is quite complex involving environmental and genetic factors. The most common and most severe NTDs include spina bifida (myelomeningocele) and anencephaly. Spina bifida is caused by failure of posterior neural tube closure resulting in exposure and/or herniation of the spinal cord. Anencephaly is caused by failure of anterior neural tube closure.

## Genes
* VANGL1 (VANGL planar cell polarity protein 1)
* VANGL2 (VANGL planar cell polarity protein 2)
* TBXT (T-box transcription factor T)
* CCL2 (C-C motif chemokine ligand 2)
* FUZ (fuzzy planar cell polarity protein)

## Pathways
* Wnt signaling pathway (hsa04310)

## Subgroups
* Neural tube defects, folate-sensitive
* Anencephaly
* Spina bifida
* Myelomeningocele
* Myeloschisis

## Classification
* Human diseases in ICD-11 classification > 20 Developmental anomalies > Structural developmental anomalies primarily affecting one body system > Structural developmental anomalies of the nervous system > LA02  Spina bifida

## Cross-references
* ICD-11: LA02
* ICD-10: Q05
* MeSH: D016135 D008591
* OMIM: 182940

## References
* Kondo A et al. Neural tube defects: prevalence, etiology and prevention. Int J Urol 16:49-57 (2009) doi:10.1111/j.1442-2042.2008.02163.x
* Kibar Z et al. Toward understanding the genetic basis of neural tube defects. Clin Genet 71:295-310 (2007) doi:10.1111/j.1399-0004.2007.00793.x
* Cheng C et al. The VANGL1 P384R variant cause both neural tube defect and Klippel-Feil syndrome. Mol Genet Genomic Med 9:e1710 (2021) PMID:34014041 [VANGL1]
* Lei YP et al. VANGL2 mutations in human cranial neural-tube defects. N Engl J Med 362:2232-5 (2010) PMID:20558380 [VANGL2]
* Shaheen R et al. T (brachyury) is linked to a Mendelian form of neural tube defects in humans. Hum Genet 134:1139-41 (2015) PMID:26210634 [TBXT]
* Lu ZY et al. Genetic and biochemical determinants of serum concentrations of monocyte chemoattractant protein-1, a potential neural tube defect risk factor. Birth Defects Res A Clin Mol Teratol 82:736-41 (2008) PMID:18937353 [CCL2]
* Seo JH et al. Mutations in the planar cell polarity gene, Fuzzy, are associated with neural tube defects in humans. Hum Mol Genet 20:4324-33 (2011) PMID:21840926 [FUZ]
